Organism: Mycobacterium tuberculosis (strain ATCC 25618 / H37Rv)

Sub-pathway: geranyl diphosphate from dimethylallyl diphosphate and isopentenyl diphosphate
Step 1 of 1: Dimethylallyltranstransferase, gene grcC2 (Rv0989c), UniProt O05572, EC 2.5.1.1
  isopentenyl diphosphate + dimethylallyl diphosphate => (2E)-geranyl diphosphate + diphosphate [RHEA:22408] PMID:21237161, PMID:30301210
  Cofactors: Mg(2+)
  Evidence for the pathway: experimental (PMID:21237161)
Step 1 of 1: (2E,6E)-farnesyl diphosphate synthase, gene idsA2 (Rv2173), UniProt O53507, EC 2.5.1.10, 2.5.1.1
  isopentenyl diphosphate + dimethylallyl diphosphate => (2E)-geranyl diphosphate + diphosphate [RHEA:22408] PMID:32495977
  isopentenyl diphosphate + (2E)-geranyl diphosphate => (2E,6E)-farnesyl diphosphate + diphosphate [RHEA:19361] PMID:32495977
  Cofactors: Mg(2+)
  Evidence for the pathway: experimental (PMID:32495977)

Pathway: geranyl diphosphate biosynthesis (isoprenoid biosynthesis) in Mycobacterium tuberculosis (strain ATCC 25618 / H37Rv).
